MNXR135080: GDPmannose:mannan 1,4-beta-D-mannosyltransferase

Reaction: GDP (MNXM1103285) = GDP-alpha-D-mannose (MNXM1104188)
Not balanced or not checked.
EC numbers: 2.4.1.-; 2.4.1.32 (glucomannan 4-beta-mannosyltransferase)

The same reaction in each source database:
- ModelSEED rxn05907 (GDPmannose:mannan 1,4-beta-D-mannosyltransferase; R00890; mannan synthase activity): GDP-mannose = GDP
